Ligand: Allicin
Organism: Homo sapiens

Receptors in cell-cell communication lists:
- TRPA1 (Transient receptor potential cation channel subfamily A member 1): listed by MetaLinksDB; metabolite activation; score 962